# GOLGA7B
Organism: Homo sapiens
Identifier: Q2TAP0
Protein name: Golgin subfamily A member 7B

Regulation collected from pathway and interaction resources:
- E2F4 (Transcription factor E2F4) regulates transcription of GOLGA7B [HTRIdb; PMID 17531812]

Intercellular roles and location: intracellular, plasma membrane, transmembrane